A biochemical reaction

[Equation]
2-Hydroxyethylphosphonate + Methylcobalamin + S-Adenosyl-L-methionine + H+ + e- <=> (S)-2-Hydroxypropylphosphonate + Cob(II)alamin + 5'-Deoxyadenosine + L-Methionine

[Substrate-product pairs]
- S-Adenosyl-L-methionine / L-Methionine (RC00021)
- Cob(II)alamin / Methylcobalamin (RC01144)
- 2-Hydroxyethylphosphonate / (S)-2-Hydroxypropylphosphonate (RC02370)

This reaction is methylcobalamin:2-hydroxyethylphosphonate C-methyltransferase.
KEGG reaction R08862

[Orthologs]
- phosphonoacetaldehyde methylase (fom3, K12902)

[Comment]
- HEP C-methyltransferase
- radical SAM
